# D-galactonate dehydratase (gene DGOD, UniProt A1AHM7, HMDBP13106); also called GalD

Organism: Escherichia coli APEC O1
EC: 4.2.1.6
Specific function: Catalyzes the dehydration of D-galactonate to 2-keto-3-deoxy-D-galactonate.
Domains: MR_MLE_N (PF02746), MR_MLE_C (PF13378)

## Pathways
D-galactonate degradation; Galactose metabolism (map00052); Microbial metabolism in diverse environments (map01120)

## Gene Ontology
Biological process: cellular amino acid catabolic process; D-galactonate catabolic process
Molecular function: galactonate dehydratase activity; magnesium ion binding

## References
PMID 17293413